Organism: Xylella fastidiosa (strain 9a5c)

Sub-pathway: phosphatidylethanolamine from CDP-diacylglycerol
Step 2 of 2: Phosphatidylserine decarboxylase proenzyme, gene psd (XF_1365), UniProt Q9PDL4, EC 4.1.1.65
  a 1,2-diacyl-sn-glycero-3-phospho-L-serine + H(+) = a 1,2-diacyl-sn-glycero-3-phosphoethanolamine + CO2 [RHEA:20828]
  Cofactors: pyruvate
  Location: Cell membrane; Peripheral membrane protein
  Function: Catalyzes the formation of phosphatidylethanolamine (PtdEtn) from phosphatidylserine (PtdSer).
  Evidence for the pathway: by sequence model

Pathway: phosphatidylethanolamine biosynthesis (phospholipid metabolism) in Xylella fastidiosa (strain 9a5c).
